Iodine
Cavia porcellus, Comparative Toxicogenomics Database, MeSH D007455

Interactions in context:
- Iodine inhibits the reaction [Mustard Gas results in increased expression of NOS2 protein] (PMID 11305779)
- Iodine affects the reaction [Mustard Gas results in increased expression of PTGS2 protein] (PMID 11305779)
